# Phenylalanine
KEGG compound C02057
Also called: alpha-Amino-beta-phenylpropionic acid

## Properties
  Formula: C9H11NO2
  Exact mass: 165.0790
  Mol weight: 165.19

## Comment
  D-Phenylalanine
  L-Phenylalanine

## Cross-references
  CAS: 150-30-1
  PubChem: 5146
  ChEBI: 28044
  NIKKAJI: J9.175H
